Organism: Azotobacter vinelandii (strain DJ / ATCC BAA-1303)

Member: Elongation factor P, gene efp (Avin_15280), UniProt C1DRK5
  Location: Cytoplasm
  Function: Involved in peptide bond synthesis. Stimulates efficient translation and peptide-bond synthesis on native or reconstituted 70S ribosomes in vitro. Probably functions indirectly by altering the affinity of the ribosome for aminoacyl-tRNA, thus increasing their reactivity as acceptors for peptidyl transferase.
  Evidence for the pathway: by sequence model

Pathway: polypeptide chain elongation (protein biosynthesis) in Azotobacter vinelandii (strain DJ / ATCC BAA-1303).
